M1 mAChR-TRPC6-PKC complex
Organism: Rattus norvegicus
Source: CORUM 5.0

Subunits:
1. Chrm1
2. Prkca
3. Trpc6